Study Metabolites in the One Carbon Metabolism Pathway
Targeted Metabolomics to Understand the Association between Arsenic Metabolism and Diabetes-Related Outcomes: Preliminary Evidence from the Strong Heart Family Study. Miranda J Spratlen, et al. Environ Res. 2019 Jan;168:146-157. PMC6298442, F4

One carbon metabolism metabolites of interest (i.e., metabolites significantly correlated with both arsenic metabolism and a metabolic outcome) are highlighted in pink (a-f). OCM facilitates the generation of SAM (a), the methyl donor for numerous substrates, which are essential to many biological processes including arsenic metabolism. SAH (b) is a product of SAM-dependent methylation reactions, and is hydrolyzed to Hcys, which can be remethylated to form methionine and activated to regenerate SAM. SAH is a potent inhibitor of most transmethylation reactions, including arsenic, through its binding with methyltransferases. SAH is only removed from methyltransferases if Hcys is pulled forward for the remethylation of Hcys to form methionine or diverted to the transsulfuration pathway for glutathione synthesis. Glutathione is a tripeptide consisting of cysteine (c), glutamate (d), and glycine and is critical to the body’s antioxidant response (in its reduced form as GSH), including detoxification of heavy metals. Choline can provide methyl groups for the remethylation of Hcys through conversion to betaine. Choline is also used in the synthesis of phosphatidylcholine (PC) (e), an abundant phospholipid involved in maintenance of hepatic lipid metabolism. PCs may also be synthesized through the methylation of phosphatidylethanolamine (PE) using SAM as the methyl donor. aaPCs consist of glycerol linked to phosphocholine and two fatty acid residues, and removal of one fatty acid produces LPCs (f). aePC’s comprise an ether linkage to one alkyl chain and one polyunsaturated fatty acid. Abbreviations: As (inorganic arsenic); DMA (dimethylarsinic acid); GSH (glutathione); LPCs (lysophosphatidilycholines); MMA (monomethylarsonic acid); PCs (phosphatidylcholines); SAH (s-adenosylhomocysteine); SAM (S-adenosylmethionine)
